Relations of Homo sapiens KLHDC8B in Comparative Toxicogenomics Database, through Pathway Commons
Pathway Commons computed the links between genes from records about chemicals. Many just mean that two genes share a chemical or a treatment in the cited papers.

KLHDC8B has its expression controlled by NOG [PMID 27188386]; TGFB1 [PMID 30165855].
KLHDC8B is affected by 17beta-estradiol [PMID 30165855, 31614463]; 2-methylcholine [PMID 21179406]; 5-aza-2'-deoxycytidine [PMID 23300844]; CGP 52608 [PMID 28238834]; S-(1,2-dichlorovinyl)-L-cysteine [PMID 35811015]; aflatoxin B1 [PMID 22100608]; aristolochic acid A [PMID 33212167]; benzo[a]pyrene [PMID 20064835, 20106945, 21632981, 27901495]; beta-naphthoflavone [PMID 32858204]; bisphenol A [PMID 22576693, 33296240, 35598803]; cadmium atom [PMID 35301059]; cisplatin [PMID 23300844]; cyclosporin A [PMID 20106945, 27989131]; dorsomorphin [PMID 27188386]; doxorubicin [PMID 29803840]; lipopolysaccharide [PMID 35811015]; methyl methanesulfonate [PMID 23649840]; methylmercury chloride [PMID 28001369]; nickel atom [PMID 24768652, 25583101]; niclosamide [PMID 36318118]; trichostatin A [PMID 24935251]; triclosan [PMID 30510588]; valproic acid [PMID 21427059, 23527032, 25979313, 26272509, 27188386, 29154799].
KLHDC8B is in a complex with RORA.